Regulon: LacI regulon
Species: Escherichia coli str. K-12 substr. MG1655
Database: RegPrecise 3
Biological process: Lactose utilization
Effector: Allolactose
Regulator family: LacI
Regulator locus tag: b0345
Regulog: LacI - Enterobacteriales
Regulator type: Transcription factor
Regulation mode: repressor
Size: 3 genes in 1 operons
Method: comparative genomics reconstruction; positions are relative to the first gene's start codon

Regulated operons:
Operon lacZ-lacY-lacA
  Site: AATTGTGAGCGGATAACAATT at -38 (score 7.4)
  lacZ (b0344): Beta-galactosidase (EC 3.2.1.23)
  lacY (b0343): Lactose permease, MFS family
  lacA (b0342): Galactoside O-acetyltransferase (EC 2.3.1.18)
